4-(5-benzo(1,3)dioxol-5-yl-4-pyridin-2-yl-1H-imidazol-2-yl)benzamide (part 26 of 119)
Homo sapiens, Comparative Toxicogenomics Database, MeSH C459179

- [NOG protein co-treated with entinostat co-treated with dorsomorphin co-treated with 4-(5-benzo(1,3)dioxol-5-yl-4-pyridin-2-yl-1H-imidazol-2-yl)benzamide] results in increased expression of DENND2C mRNA (PMID 27188386)
- [NOG protein co-treated with p-Chloromercuribenzoic Acid co-treated with dorsomorphin co-treated with 4-(5-benzo(1,3)dioxol-5-yl-4-pyridin-2-yl-1H-imidazol-2-yl)benzamide] results in increased expression of DENND2C mRNA (PMID 27188386)
- [NOG protein co-treated with Phenylmercuric Acetate co-treated with dorsomorphin co-treated with 4-(5-benzo(1,3)dioxol-5-yl-4-pyridin-2-yl-1H-imidazol-2-yl)benzamide] results in increased expression of DENND2C mRNA (PMID 27188386)
- [NOG protein co-treated with Valproic Acid co-treated with dorsomorphin co-treated with 4-(5-benzo(1,3)dioxol-5-yl-4-pyridin-2-yl-1H-imidazol-2-yl)benzamide] results in increased expression of DENND2C mRNA (PMID 27188386)
- [NOG protein co-treated with Panobinostat co-treated with dorsomorphin co-treated with 4-(5-benzo(1,3)dioxol-5-yl-4-pyridin-2-yl-1H-imidazol-2-yl)benzamide] results in increased expression of DENND4A mRNA (PMID 27188386)
- [NOG protein co-treated with Phenylmercuric Acetate co-treated with dorsomorphin co-treated with 4-(5-benzo(1,3)dioxol-5-yl-4-pyridin-2-yl-1H-imidazol-2-yl)benzamide] results in increased expression of DENND4A mRNA (PMID 27188386)
- [NOG protein co-treated with Valproic Acid co-treated with dorsomorphin co-treated with 4-(5-benzo(1,3)dioxol-5-yl-4-pyridin-2-yl-1H-imidazol-2-yl)benzamide] results in increased expression of DENND4A mRNA (PMID 27188386)
- [NOG protein co-treated with Vorinostat co-treated with dorsomorphin co-treated with 4-(5-benzo(1,3)dioxol-5-yl-4-pyridin-2-yl-1H-imidazol-2-yl)benzamide] results in increased expression of DENND4C mRNA (PMID 27188386)
- [NOG protein co-treated with Valproic Acid co-treated with dorsomorphin co-treated with 4-(5-benzo(1,3)dioxol-5-yl-4-pyridin-2-yl-1H-imidazol-2-yl)benzamide] results in decreased expression of DENND5A mRNA (PMID 27188386)
- [LDN 193189 co-treated with 4-(5-benzo(1,3)dioxol-5-yl-4-pyridin-2-yl-1H-imidazol-2-yl)benzamide co-treated with FGF2 protein] results in increased expression of DENR protein (PMID 37664457)
- [NOG protein co-treated with trichostatin A co-treated with dorsomorphin co-treated with 4-(5-benzo(1,3)dioxol-5-yl-4-pyridin-2-yl-1H-imidazol-2-yl)benzamide] results in decreased expression of DEPDC1 mRNA (PMID 27188386)
- [NOG protein co-treated with Phenylmercuric Acetate co-treated with dorsomorphin co-treated with 4-(5-benzo(1,3)dioxol-5-yl-4-pyridin-2-yl-1H-imidazol-2-yl)benzamide] results in decreased expression of DEPDC4 mRNA (PMID 27188386)
- [NOG protein co-treated with Valproic Acid co-treated with dorsomorphin co-treated with 4-(5-benzo(1,3)dioxol-5-yl-4-pyridin-2-yl-1H-imidazol-2-yl)benzamide] results in decreased expression of DEPDC4 mRNA (PMID 27188386)
- [NOG protein co-treated with belinostat co-treated with dorsomorphin co-treated with 4-(5-benzo(1,3)dioxol-5-yl-4-pyridin-2-yl-1H-imidazol-2-yl)benzamide] results in increased expression of DEPDC7 mRNA (PMID 27188386)
- [NOG protein co-treated with entinostat co-treated with dorsomorphin co-treated with 4-(5-benzo(1,3)dioxol-5-yl-4-pyridin-2-yl-1H-imidazol-2-yl)benzamide] results in increased expression of DEPDC7 mRNA (PMID 27188386)
- [NOG protein co-treated with Panobinostat co-treated with dorsomorphin co-treated with 4-(5-benzo(1,3)dioxol-5-yl-4-pyridin-2-yl-1H-imidazol-2-yl)benzamide] results in increased expression of DEPDC7 mRNA (PMID 27188386)
- [NOG protein co-treated with trichostatin A co-treated with dorsomorphin co-treated with 4-(5-benzo(1,3)dioxol-5-yl-4-pyridin-2-yl-1H-imidazol-2-yl)benzamide] results in increased expression of DEPDC7 mRNA (PMID 27188386)
- [NOG protein co-treated with Valproic Acid co-treated with dorsomorphin co-treated with 4-(5-benzo(1,3)dioxol-5-yl-4-pyridin-2-yl-1H-imidazol-2-yl)benzamide] results in increased expression of DEPDC7 mRNA (PMID 27188386)
- [NOG protein co-treated with Vorinostat co-treated with dorsomorphin co-treated with 4-(5-benzo(1,3)dioxol-5-yl-4-pyridin-2-yl-1H-imidazol-2-yl)benzamide] results in increased expression of DEPDC7 mRNA (PMID 27188386)
- [NOG protein co-treated with Phenylmercuric Acetate co-treated with dorsomorphin co-treated with 4-(5-benzo(1,3)dioxol-5-yl-4-pyridin-2-yl-1H-imidazol-2-yl)benzamide] results in increased expression of DEPP1 mRNA (PMID 27188386)
- [NOG protein co-treated with belinostat co-treated with dorsomorphin co-treated with 4-(5-benzo(1,3)dioxol-5-yl-4-pyridin-2-yl-1H-imidazol-2-yl)benzamide] results in increased expression of DEPTOR mRNA (PMID 27188386)
- [NOG protein co-treated with entinostat co-treated with dorsomorphin co-treated with 4-(5-benzo(1,3)dioxol-5-yl-4-pyridin-2-yl-1H-imidazol-2-yl)benzamide] results in increased expression of DEPTOR mRNA (PMID 27188386)
- [NOG protein co-treated with Panobinostat co-treated with dorsomorphin co-treated with 4-(5-benzo(1,3)dioxol-5-yl-4-pyridin-2-yl-1H-imidazol-2-yl)benzamide] results in increased expression of DEPTOR mRNA (PMID 27188386)
- [NOG protein co-treated with Valproic Acid co-treated with dorsomorphin co-treated with 4-(5-benzo(1,3)dioxol-5-yl-4-pyridin-2-yl-1H-imidazol-2-yl)benzamide] results in increased expression of DEPTOR mRNA (PMID 27188386)
- [NOG protein co-treated with Vorinostat co-treated with dorsomorphin co-treated with 4-(5-benzo(1,3)dioxol-5-yl-4-pyridin-2-yl-1H-imidazol-2-yl)benzamide] results in increased expression of DEPTOR mRNA (PMID 27188386)
- [LDN 193189 co-treated with 4-(5-benzo(1,3)dioxol-5-yl-4-pyridin-2-yl-1H-imidazol-2-yl)benzamide co-treated with FGF2 protein] results in increased expression of DERA protein (PMID 37664457)
- [NOG protein co-treated with Valproic Acid co-treated with dorsomorphin co-treated with 4-(5-benzo(1,3)dioxol-5-yl-4-pyridin-2-yl-1H-imidazol-2-yl)benzamide] results in decreased expression of DERL2 mRNA (PMID 27188386)
- [NOG protein co-treated with trichostatin A co-treated with dorsomorphin co-treated with 4-(5-benzo(1,3)dioxol-5-yl-4-pyridin-2-yl-1H-imidazol-2-yl)benzamide] results in decreased expression of DESI2 mRNA (PMID 27188386)
- [NOG protein co-treated with Vorinostat co-treated with dorsomorphin co-treated with 4-(5-benzo(1,3)dioxol-5-yl-4-pyridin-2-yl-1H-imidazol-2-yl)benzamide] results in decreased expression of DESI2 mRNA (PMID 27188386)
- [NOG protein co-treated with Phenylmercuric Acetate co-treated with dorsomorphin co-treated with 4-(5-benzo(1,3)dioxol-5-yl-4-pyridin-2-yl-1H-imidazol-2-yl)benzamide] results in increased expression of DFFA mRNA (PMID 27188386)
- [NOG protein co-treated with Valproic Acid co-treated with dorsomorphin co-treated with 4-(5-benzo(1,3)dioxol-5-yl-4-pyridin-2-yl-1H-imidazol-2-yl)benzamide] results in increased expression of DFFA mRNA (PMID 27188386)
- [NOG protein co-treated with Valproic Acid co-treated with dorsomorphin co-treated with 4-(5-benzo(1,3)dioxol-5-yl-4-pyridin-2-yl-1H-imidazol-2-yl)benzamide] results in increased expression of DGKE mRNA (PMID 27188386)
- [NOG protein co-treated with belinostat co-treated with dorsomorphin co-treated with 4-(5-benzo(1,3)dioxol-5-yl-4-pyridin-2-yl-1H-imidazol-2-yl)benzamide] results in decreased expression of DGKI mRNA (PMID 27188386)
- [NOG protein co-treated with mercuric bromide co-treated with dorsomorphin co-treated with 4-(5-benzo(1,3)dioxol-5-yl-4-pyridin-2-yl-1H-imidazol-2-yl)benzamide] results in decreased expression of DGKI mRNA (PMID 27188386)
- [NOG protein co-treated with p-Chloromercuribenzoic Acid co-treated with dorsomorphin co-treated with 4-(5-benzo(1,3)dioxol-5-yl-4-pyridin-2-yl-1H-imidazol-2-yl)benzamide] results in decreased expression of DGKI mRNA (PMID 27188386)
- [NOG protein co-treated with Phenylmercuric Acetate co-treated with dorsomorphin co-treated with 4-(5-benzo(1,3)dioxol-5-yl-4-pyridin-2-yl-1H-imidazol-2-yl)benzamide] results in decreased expression of DGKI mRNA (PMID 27188386)
- [NOG protein co-treated with entinostat co-treated with dorsomorphin co-treated with 4-(5-benzo(1,3)dioxol-5-yl-4-pyridin-2-yl-1H-imidazol-2-yl)benzamide] results in increased expression of DGKK mRNA (PMID 27188386)
- [NOG protein co-treated with Valproic Acid co-treated with dorsomorphin co-treated with 4-(5-benzo(1,3)dioxol-5-yl-4-pyridin-2-yl-1H-imidazol-2-yl)benzamide] results in increased expression of DGKK mRNA (PMID 27188386)
- [NOG protein co-treated with p-Chloromercuribenzoic Acid co-treated with dorsomorphin co-treated with 4-(5-benzo(1,3)dioxol-5-yl-4-pyridin-2-yl-1H-imidazol-2-yl)benzamide] results in decreased expression of DGKQ mRNA (PMID 27188386)
- [NOG protein co-treated with trichostatin A co-treated with dorsomorphin co-treated with 4-(5-benzo(1,3)dioxol-5-yl-4-pyridin-2-yl-1H-imidazol-2-yl)benzamide] results in decreased expression of DGKQ mRNA (PMID 27188386)
- [LDN 193189 co-treated with 4-(5-benzo(1,3)dioxol-5-yl-4-pyridin-2-yl-1H-imidazol-2-yl)benzamide co-treated with FGF2 protein] results in decreased expression of DHCR24 protein (PMID 37664457)
- [NOG protein co-treated with mercuric bromide co-treated with dorsomorphin co-treated with 4-(5-benzo(1,3)dioxol-5-yl-4-pyridin-2-yl-1H-imidazol-2-yl)benzamide] results in decreased expression of DHRS11 mRNA (PMID 27188386)
- [NOG protein co-treated with p-Chloromercuribenzoic Acid co-treated with dorsomorphin co-treated with 4-(5-benzo(1,3)dioxol-5-yl-4-pyridin-2-yl-1H-imidazol-2-yl)benzamide] results in decreased expression of DHRS11 mRNA (PMID 27188386)
- [NOG protein co-treated with Phenylmercuric Acetate co-treated with dorsomorphin co-treated with 4-(5-benzo(1,3)dioxol-5-yl-4-pyridin-2-yl-1H-imidazol-2-yl)benzamide] results in decreased expression of DHRS11 mRNA (PMID 27188386)
- [NOG protein co-treated with Phenylmercuric Acetate co-treated with dorsomorphin co-treated with 4-(5-benzo(1,3)dioxol-5-yl-4-pyridin-2-yl-1H-imidazol-2-yl)benzamide] results in decreased expression of DHRS12 mRNA (PMID 27188386)
- [NOG protein co-treated with Valproic Acid co-treated with dorsomorphin co-treated with 4-(5-benzo(1,3)dioxol-5-yl-4-pyridin-2-yl-1H-imidazol-2-yl)benzamide] results in decreased expression of DHRS12 mRNA (PMID 27188386)
- [NOG protein co-treated with belinostat co-treated with dorsomorphin co-treated with 4-(5-benzo(1,3)dioxol-5-yl-4-pyridin-2-yl-1H-imidazol-2-yl)benzamide] results in increased expression of DHRS2 mRNA (PMID 27188386)
- [NOG protein co-treated with entinostat co-treated with dorsomorphin co-treated with 4-(5-benzo(1,3)dioxol-5-yl-4-pyridin-2-yl-1H-imidazol-2-yl)benzamide] results in increased expression of DHRS2 mRNA (PMID 27188386)
- [NOG protein co-treated with p-Chloromercuribenzoic Acid co-treated with dorsomorphin co-treated with 4-(5-benzo(1,3)dioxol-5-yl-4-pyridin-2-yl-1H-imidazol-2-yl)benzamide] results in increased expression of DHRS2 mRNA (PMID 27188386)
- [NOG protein co-treated with Phenylmercuric Acetate co-treated with dorsomorphin co-treated with 4-(5-benzo(1,3)dioxol-5-yl-4-pyridin-2-yl-1H-imidazol-2-yl)benzamide] results in decreased expression of DHRS2 mRNA (PMID 27188386)
- [NOG protein co-treated with Valproic Acid co-treated with dorsomorphin co-treated with 4-(5-benzo(1,3)dioxol-5-yl-4-pyridin-2-yl-1H-imidazol-2-yl)benzamide] results in increased expression of DHRS2 mRNA (PMID 27188386)
- [NOG protein co-treated with entinostat co-treated with dorsomorphin co-treated with 4-(5-benzo(1,3)dioxol-5-yl-4-pyridin-2-yl-1H-imidazol-2-yl)benzamide] results in increased expression of DHRS3 mRNA (PMID 27188386)
- [NOG protein co-treated with Panobinostat co-treated with dorsomorphin co-treated with 4-(5-benzo(1,3)dioxol-5-yl-4-pyridin-2-yl-1H-imidazol-2-yl)benzamide] results in increased expression of DHRS3 mRNA (PMID 27188386)
- [NOG protein co-treated with Phenylmercuric Acetate co-treated with dorsomorphin co-treated with 4-(5-benzo(1,3)dioxol-5-yl-4-pyridin-2-yl-1H-imidazol-2-yl)benzamide] results in increased expression of DHRS3 mRNA (PMID 27188386)
- [NOG protein co-treated with Phenylmercuric Acetate co-treated with dorsomorphin co-treated with 4-(5-benzo(1,3)dioxol-5-yl-4-pyridin-2-yl-1H-imidazol-2-yl)benzamide] results in decreased expression of DHRS4-AS1 mRNA (PMID 27188386)
- [NOG protein co-treated with Phenylmercuric Acetate co-treated with dorsomorphin co-treated with 4-(5-benzo(1,3)dioxol-5-yl-4-pyridin-2-yl-1H-imidazol-2-yl)benzamide] results in increased expression of DHRS7 mRNA (PMID 27188386)
- [NOG protein co-treated with Valproic Acid co-treated with dorsomorphin co-treated with 4-(5-benzo(1,3)dioxol-5-yl-4-pyridin-2-yl-1H-imidazol-2-yl)benzamide] results in increased expression of DHRS7 mRNA (PMID 27188386)
- [LDN 193189 co-treated with 4-(5-benzo(1,3)dioxol-5-yl-4-pyridin-2-yl-1H-imidazol-2-yl)benzamide co-treated with EGF protein co-treated with FGF2 protein] results in increased expression of DHRS9 mRNA (PMID 34480604)
- [NOG protein co-treated with Valproic Acid co-treated with dorsomorphin co-treated with 4-(5-benzo(1,3)dioxol-5-yl-4-pyridin-2-yl-1H-imidazol-2-yl)benzamide] results in decreased expression of DHRSX mRNA (PMID 27188386)
- [NOG protein co-treated with trichostatin A co-treated with dorsomorphin co-treated with 4-(5-benzo(1,3)dioxol-5-yl-4-pyridin-2-yl-1H-imidazol-2-yl)benzamide] results in increased expression of DHTKD1 mRNA (PMID 27188386)
- [NOG protein co-treated with p-Chloromercuribenzoic Acid co-treated with dorsomorphin co-treated with 4-(5-benzo(1,3)dioxol-5-yl-4-pyridin-2-yl-1H-imidazol-2-yl)benzamide] results in decreased expression of DHX30 mRNA (PMID 27188386)
- [NOG protein co-treated with trichostatin A co-treated with dorsomorphin co-treated with 4-(5-benzo(1,3)dioxol-5-yl-4-pyridin-2-yl-1H-imidazol-2-yl)benzamide] results in decreased expression of DHX30 mRNA (PMID 27188386)
- [NOG protein co-treated with Valproic Acid co-treated with dorsomorphin co-treated with 4-(5-benzo(1,3)dioxol-5-yl-4-pyridin-2-yl-1H-imidazol-2-yl)benzamide] results in decreased expression of DHX30 mRNA (PMID 27188386)
- [LDN 193189 co-treated with 4-(5-benzo(1,3)dioxol-5-yl-4-pyridin-2-yl-1H-imidazol-2-yl)benzamide co-treated with FGF2 protein] results in decreased expression of DHX36 protein (PMID 37664457)
- [NOG protein co-treated with entinostat co-treated with dorsomorphin co-treated with 4-(5-benzo(1,3)dioxol-5-yl-4-pyridin-2-yl-1H-imidazol-2-yl)benzamide] results in increased expression of DHX58 mRNA (PMID 27188386)
- [NOG protein co-treated with trichostatin A co-treated with dorsomorphin co-treated with 4-(5-benzo(1,3)dioxol-5-yl-4-pyridin-2-yl-1H-imidazol-2-yl)benzamide] results in decreased expression of DHX9 mRNA (PMID 27188386)
- [NOG protein co-treated with trichostatin A co-treated with dorsomorphin co-treated with 4-(5-benzo(1,3)dioxol-5-yl-4-pyridin-2-yl-1H-imidazol-2-yl)benzamide] results in decreased expression of DIABLO mRNA (PMID 27188386)
- [NOG protein co-treated with belinostat co-treated with dorsomorphin co-treated with 4-(5-benzo(1,3)dioxol-5-yl-4-pyridin-2-yl-1H-imidazol-2-yl)benzamide] results in increased expression of DIAPH2 mRNA (PMID 27188386)
- [NOG protein co-treated with entinostat co-treated with dorsomorphin co-treated with 4-(5-benzo(1,3)dioxol-5-yl-4-pyridin-2-yl-1H-imidazol-2-yl)benzamide] results in increased expression of DIAPH2 mRNA (PMID 27188386)
- [NOG protein co-treated with Panobinostat co-treated with dorsomorphin co-treated with 4-(5-benzo(1,3)dioxol-5-yl-4-pyridin-2-yl-1H-imidazol-2-yl)benzamide] results in increased expression of DIAPH2 mRNA (PMID 27188386)
- [NOG protein co-treated with mercuric bromide co-treated with dorsomorphin co-treated with 4-(5-benzo(1,3)dioxol-5-yl-4-pyridin-2-yl-1H-imidazol-2-yl)benzamide] results in decreased expression of DICER1-AS1 mRNA (PMID 27188386)
- [NOG protein co-treated with Phenylmercuric Acetate co-treated with dorsomorphin co-treated with 4-(5-benzo(1,3)dioxol-5-yl-4-pyridin-2-yl-1H-imidazol-2-yl)benzamide] results in decreased expression of DICER1-AS1 mRNA (PMID 27188386)
- [NOG protein co-treated with Valproic Acid co-treated with dorsomorphin co-treated with 4-(5-benzo(1,3)dioxol-5-yl-4-pyridin-2-yl-1H-imidazol-2-yl)benzamide] results in decreased expression of DICER1-AS1 mRNA (PMID 27188386)
- [LDN 193189 co-treated with 4-(5-benzo(1,3)dioxol-5-yl-4-pyridin-2-yl-1H-imidazol-2-yl)benzamide co-treated with FGF2 protein] results in decreased expression of DIDO1 protein (PMID 37664457)
- [NOG protein co-treated with entinostat co-treated with dorsomorphin co-treated with 4-(5-benzo(1,3)dioxol-5-yl-4-pyridin-2-yl-1H-imidazol-2-yl)benzamide] results in decreased expression of DIDO1 mRNA (PMID 27188386)
- [NOG protein co-treated with Valproic Acid co-treated with dorsomorphin co-treated with 4-(5-benzo(1,3)dioxol-5-yl-4-pyridin-2-yl-1H-imidazol-2-yl)benzamide] results in decreased expression of DIDO1 mRNA (PMID 27188386)
- [NOG protein co-treated with Phenylmercuric Acetate co-treated with dorsomorphin co-treated with 4-(5-benzo(1,3)dioxol-5-yl-4-pyridin-2-yl-1H-imidazol-2-yl)benzamide] results in increased expression of DIO2 mRNA (PMID 27188386)
- [NOG protein co-treated with entinostat co-treated with dorsomorphin co-treated with 4-(5-benzo(1,3)dioxol-5-yl-4-pyridin-2-yl-1H-imidazol-2-yl)benzamide] results in decreased expression of DIO3 mRNA (PMID 27188386)
- [NOG protein co-treated with p-Chloromercuribenzoic Acid co-treated with dorsomorphin co-treated with 4-(5-benzo(1,3)dioxol-5-yl-4-pyridin-2-yl-1H-imidazol-2-yl)benzamide] results in decreased expression of DIO3OS mRNA (PMID 27188386)
- [NOG protein co-treated with trichostatin A co-treated with dorsomorphin co-treated with 4-(5-benzo(1,3)dioxol-5-yl-4-pyridin-2-yl-1H-imidazol-2-yl)benzamide] results in decreased expression of DIPK1A mRNA (PMID 27188386)
- [NOG protein co-treated with entinostat co-treated with dorsomorphin co-treated with 4-(5-benzo(1,3)dioxol-5-yl-4-pyridin-2-yl-1H-imidazol-2-yl)benzamide] results in decreased expression of DIPK1C mRNA (PMID 27188386)
- [NOG protein co-treated with mercuric bromide co-treated with dorsomorphin co-treated with 4-(5-benzo(1,3)dioxol-5-yl-4-pyridin-2-yl-1H-imidazol-2-yl)benzamide] results in decreased expression of DIPK1C mRNA (PMID 27188386)
- [NOG protein co-treated with Panobinostat co-treated with dorsomorphin co-treated with 4-(5-benzo(1,3)dioxol-5-yl-4-pyridin-2-yl-1H-imidazol-2-yl)benzamide] results in decreased expression of DIPK1C mRNA (PMID 27188386)
- [NOG protein co-treated with Phenylmercuric Acetate co-treated with dorsomorphin co-treated with 4-(5-benzo(1,3)dioxol-5-yl-4-pyridin-2-yl-1H-imidazol-2-yl)benzamide] results in decreased expression of DIPK1C mRNA (PMID 27188386)
- [NOG protein co-treated with Valproic Acid co-treated with dorsomorphin co-treated with 4-(5-benzo(1,3)dioxol-5-yl-4-pyridin-2-yl-1H-imidazol-2-yl)benzamide] results in decreased expression of DIPK1C mRNA (PMID 27188386)
- [NOG protein co-treated with Vorinostat co-treated with dorsomorphin co-treated with 4-(5-benzo(1,3)dioxol-5-yl-4-pyridin-2-yl-1H-imidazol-2-yl)benzamide] results in decreased expression of DIPK2A mRNA (PMID 27188386)
- [NOG protein co-treated with Phenylmercuric Acetate co-treated with dorsomorphin co-treated with 4-(5-benzo(1,3)dioxol-5-yl-4-pyridin-2-yl-1H-imidazol-2-yl)benzamide] results in increased expression of DIRAS2 mRNA (PMID 27188386)
- [NOG protein co-treated with Phenylmercuric Acetate co-treated with dorsomorphin co-treated with 4-(5-benzo(1,3)dioxol-5-yl-4-pyridin-2-yl-1H-imidazol-2-yl)benzamide] results in increased expression of DIRAS3 mRNA (PMID 27188386)
- [NOG protein co-treated with Valproic Acid co-treated with dorsomorphin co-treated with 4-(5-benzo(1,3)dioxol-5-yl-4-pyridin-2-yl-1H-imidazol-2-yl)benzamide] results in increased expression of DIRAS3 mRNA (PMID 27188386)
- [LDN 193189 co-treated with 4-(5-benzo(1,3)dioxol-5-yl-4-pyridin-2-yl-1H-imidazol-2-yl)benzamide co-treated with FGF2 protein] results in decreased expression of DIS3 protein (PMID 37664457)
- [NOG protein co-treated with entinostat co-treated with dorsomorphin co-treated with 4-(5-benzo(1,3)dioxol-5-yl-4-pyridin-2-yl-1H-imidazol-2-yl)benzamide] results in decreased expression of DIS3 mRNA (PMID 27188386)
- [NOG protein co-treated with trichostatin A co-treated with dorsomorphin co-treated with 4-(5-benzo(1,3)dioxol-5-yl-4-pyridin-2-yl-1H-imidazol-2-yl)benzamide] results in increased expression of DISP1 mRNA (PMID 27188386)
- [NOG protein co-treated with Valproic Acid co-treated with dorsomorphin co-treated with 4-(5-benzo(1,3)dioxol-5-yl-4-pyridin-2-yl-1H-imidazol-2-yl)benzamide] results in increased expression of DISP1 mRNA (PMID 27188386)
- [LDN 193189 co-treated with 4-(5-benzo(1,3)dioxol-5-yl-4-pyridin-2-yl-1H-imidazol-2-yl)benzamide co-treated with FGF2 protein] results in decreased expression of DKC1 protein (PMID 37664457)
- [NOG protein co-treated with methylmercuric chloride co-treated with dorsomorphin co-treated with 4-(5-benzo(1,3)dioxol-5-yl-4-pyridin-2-yl-1H-imidazol-2-yl)benzamide] results in increased expression of DKK1 mRNA (PMID 27188386)
- [NOG protein co-treated with Phenylmercuric Acetate co-treated with dorsomorphin co-treated with 4-(5-benzo(1,3)dioxol-5-yl-4-pyridin-2-yl-1H-imidazol-2-yl)benzamide] results in decreased expression of DKK1 mRNA (PMID 27188386)
- [NOG protein co-treated with Valproic Acid co-treated with dorsomorphin co-treated with 4-(5-benzo(1,3)dioxol-5-yl-4-pyridin-2-yl-1H-imidazol-2-yl)benzamide] results in decreased expression of DKK1 mRNA (PMID 27188386)
- [NOG protein co-treated with Phenylmercuric Acetate co-treated with dorsomorphin co-treated with 4-(5-benzo(1,3)dioxol-5-yl-4-pyridin-2-yl-1H-imidazol-2-yl)benzamide] results in increased expression of DKK2 mRNA (PMID 27188386)
- [NOG protein co-treated with Phenylmercuric Acetate co-treated with dorsomorphin co-treated with 4-(5-benzo(1,3)dioxol-5-yl-4-pyridin-2-yl-1H-imidazol-2-yl)benzamide] results in increased expression of DKK3 mRNA (PMID 27188386)
- [NOG protein co-treated with Valproic Acid co-treated with dorsomorphin co-treated with 4-(5-benzo(1,3)dioxol-5-yl-4-pyridin-2-yl-1H-imidazol-2-yl)benzamide] results in increased expression of DKK3 mRNA (PMID 27188386)
- [LDN 193189 co-treated with 4-(5-benzo(1,3)dioxol-5-yl-4-pyridin-2-yl-1H-imidazol-2-yl)benzamide co-treated with FGF2 protein] results in decreased expression of DLAT protein (PMID 37664457)
- [NOG protein co-treated with methylmercuric chloride co-treated with dorsomorphin co-treated with 4-(5-benzo(1,3)dioxol-5-yl-4-pyridin-2-yl-1H-imidazol-2-yl)benzamide] results in increased expression of DLAT mRNA (PMID 27188386)
- [NOG protein co-treated with mercuric bromide co-treated with dorsomorphin co-treated with 4-(5-benzo(1,3)dioxol-5-yl-4-pyridin-2-yl-1H-imidazol-2-yl)benzamide] results in increased expression of DLC1 mRNA (PMID 27188386)
- [NOG protein co-treated with Panobinostat co-treated with dorsomorphin co-treated with 4-(5-benzo(1,3)dioxol-5-yl-4-pyridin-2-yl-1H-imidazol-2-yl)benzamide] results in increased expression of DLC1 mRNA (PMID 27188386)
- [NOG protein co-treated with Phenylmercuric Acetate co-treated with dorsomorphin co-treated with 4-(5-benzo(1,3)dioxol-5-yl-4-pyridin-2-yl-1H-imidazol-2-yl)benzamide] results in increased expression of DLC1 mRNA (PMID 27188386)
- [NOG protein co-treated with trichostatin A co-treated with dorsomorphin co-treated with 4-(5-benzo(1,3)dioxol-5-yl-4-pyridin-2-yl-1H-imidazol-2-yl)benzamide] results in increased expression of DLC1 mRNA (PMID 27188386)
- [NOG protein co-treated with Valproic Acid co-treated with dorsomorphin co-treated with 4-(5-benzo(1,3)dioxol-5-yl-4-pyridin-2-yl-1H-imidazol-2-yl)benzamide] results in increased expression of DLC1 mRNA (PMID 27188386)
- [NOG protein co-treated with trichostatin A co-treated with dorsomorphin co-treated with 4-(5-benzo(1,3)dioxol-5-yl-4-pyridin-2-yl-1H-imidazol-2-yl)benzamide] results in increased expression of DLEU2 mRNA (PMID 27188386)
- [NOG protein co-treated with p-Chloromercuribenzoic Acid co-treated with dorsomorphin co-treated with 4-(5-benzo(1,3)dioxol-5-yl-4-pyridin-2-yl-1H-imidazol-2-yl)benzamide] results in decreased expression of DLG1 mRNA (PMID 27188386)
- [NOG protein co-treated with trichostatin A co-treated with dorsomorphin co-treated with 4-(5-benzo(1,3)dioxol-5-yl-4-pyridin-2-yl-1H-imidazol-2-yl)benzamide] results in decreased expression of DLG3 mRNA (PMID 27188386)
- [NOG protein co-treated with Valproic Acid co-treated with dorsomorphin co-treated with 4-(5-benzo(1,3)dioxol-5-yl-4-pyridin-2-yl-1H-imidazol-2-yl)benzamide] results in decreased expression of DLG3 mRNA (PMID 27188386)
- [NOG protein co-treated with Valproic Acid co-treated with dorsomorphin co-treated with 4-(5-benzo(1,3)dioxol-5-yl-4-pyridin-2-yl-1H-imidazol-2-yl)benzamide] results in decreased expression of DLG4 mRNA (PMID 27188386)
- [NOG protein co-treated with Phenylmercuric Acetate co-treated with dorsomorphin co-treated with 4-(5-benzo(1,3)dioxol-5-yl-4-pyridin-2-yl-1H-imidazol-2-yl)benzamide] results in decreased expression of DLGAP1 mRNA (PMID 27188386)
- [NOG protein co-treated with Phenylmercuric Acetate co-treated with dorsomorphin co-treated with 4-(5-benzo(1,3)dioxol-5-yl-4-pyridin-2-yl-1H-imidazol-2-yl)benzamide] results in increased expression of DLGAP1-AS1 mRNA (PMID 27188386)
- [NOG protein co-treated with entinostat co-treated with dorsomorphin co-treated with 4-(5-benzo(1,3)dioxol-5-yl-4-pyridin-2-yl-1H-imidazol-2-yl)benzamide] results in increased expression of DLGAP1-AS2 mRNA (PMID 27188386)
- [NOG protein co-treated with p-Chloromercuribenzoic Acid co-treated with dorsomorphin co-treated with 4-(5-benzo(1,3)dioxol-5-yl-4-pyridin-2-yl-1H-imidazol-2-yl)benzamide] results in increased expression of DLGAP1-AS2 mRNA (PMID 27188386)
- [NOG protein co-treated with Phenylmercuric Acetate co-treated with dorsomorphin co-treated with 4-(5-benzo(1,3)dioxol-5-yl-4-pyridin-2-yl-1H-imidazol-2-yl)benzamide] results in increased expression of DLGAP1-AS2 mRNA (PMID 27188386)
- [NOG protein co-treated with entinostat co-treated with dorsomorphin co-treated with 4-(5-benzo(1,3)dioxol-5-yl-4-pyridin-2-yl-1H-imidazol-2-yl)benzamide] results in decreased expression of DLK1 mRNA (PMID 27188386)
- [NOG protein co-treated with Panobinostat co-treated with dorsomorphin co-treated with 4-(5-benzo(1,3)dioxol-5-yl-4-pyridin-2-yl-1H-imidazol-2-yl)benzamide] results in decreased expression of DLK1 mRNA (PMID 27188386)
- [NOG protein co-treated with Phenylmercuric Acetate co-treated with dorsomorphin co-treated with 4-(5-benzo(1,3)dioxol-5-yl-4-pyridin-2-yl-1H-imidazol-2-yl)benzamide] results in decreased expression of DLK1 mRNA (PMID 27188386)
- [NOG protein co-treated with trichostatin A co-treated with dorsomorphin co-treated with 4-(5-benzo(1,3)dioxol-5-yl-4-pyridin-2-yl-1H-imidazol-2-yl)benzamide] results in decreased expression of DLK1 mRNA (PMID 27188386)
- [NOG protein co-treated with Valproic Acid co-treated with dorsomorphin co-treated with 4-(5-benzo(1,3)dioxol-5-yl-4-pyridin-2-yl-1H-imidazol-2-yl)benzamide] results in decreased expression of DLK1 mRNA (PMID 27188386)
- [NOG protein co-treated with Vorinostat co-treated with dorsomorphin co-treated with 4-(5-benzo(1,3)dioxol-5-yl-4-pyridin-2-yl-1H-imidazol-2-yl)benzamide] results in decreased expression of DLK1 mRNA (PMID 27188386)
- [NOG protein co-treated with entinostat co-treated with dorsomorphin co-treated with 4-(5-benzo(1,3)dioxol-5-yl-4-pyridin-2-yl-1H-imidazol-2-yl)benzamide] results in decreased expression of DLL1 mRNA (PMID 27188386)
- [NOG protein co-treated with mercuric bromide co-treated with dorsomorphin co-treated with 4-(5-benzo(1,3)dioxol-5-yl-4-pyridin-2-yl-1H-imidazol-2-yl)benzamide] results in decreased expression of DLL1 mRNA (PMID 27188386)
- [NOG protein co-treated with p-Chloromercuribenzoic Acid co-treated with dorsomorphin co-treated with 4-(5-benzo(1,3)dioxol-5-yl-4-pyridin-2-yl-1H-imidazol-2-yl)benzamide] results in decreased expression of DLL1 mRNA (PMID 27188386)
- [NOG protein co-treated with Phenylmercuric Acetate co-treated with dorsomorphin co-treated with 4-(5-benzo(1,3)dioxol-5-yl-4-pyridin-2-yl-1H-imidazol-2-yl)benzamide] results in decreased expression of DLL1 mRNA (PMID 27188386)
- [NOG protein co-treated with trichostatin A co-treated with dorsomorphin co-treated with 4-(5-benzo(1,3)dioxol-5-yl-4-pyridin-2-yl-1H-imidazol-2-yl)benzamide] results in decreased expression of DLL1 mRNA (PMID 27188386)
- [NOG protein co-treated with Valproic Acid co-treated with dorsomorphin co-treated with 4-(5-benzo(1,3)dioxol-5-yl-4-pyridin-2-yl-1H-imidazol-2-yl)benzamide] results in decreased expression of DLL1 mRNA (PMID 27188386)
- [NOG protein co-treated with Vorinostat co-treated with dorsomorphin co-treated with 4-(5-benzo(1,3)dioxol-5-yl-4-pyridin-2-yl-1H-imidazol-2-yl)benzamide] results in decreased expression of DLL1 mRNA (PMID 27188386)
- [NOG protein co-treated with Phenylmercuric Acetate co-treated with dorsomorphin co-treated with 4-(5-benzo(1,3)dioxol-5-yl-4-pyridin-2-yl-1H-imidazol-2-yl)benzamide] results in decreased expression of DLL3 mRNA (PMID 27188386)
- [NOG protein co-treated with Valproic Acid co-treated with dorsomorphin co-treated with 4-(5-benzo(1,3)dioxol-5-yl-4-pyridin-2-yl-1H-imidazol-2-yl)benzamide] results in increased expression of DLX1 mRNA (PMID 27188386)
- [NOG protein co-treated with Phenylmercuric Acetate co-treated with dorsomorphin co-treated with 4-(5-benzo(1,3)dioxol-5-yl-4-pyridin-2-yl-1H-imidazol-2-yl)benzamide] results in increased expression of DLX2 mRNA (PMID 27188386)
- [NOG protein co-treated with trichostatin A co-treated with dorsomorphin co-treated with 4-(5-benzo(1,3)dioxol-5-yl-4-pyridin-2-yl-1H-imidazol-2-yl)benzamide] results in increased expression of DLX2 mRNA (PMID 27188386)
